MNXR170734: reaction in the MetaNetX namespace

Reaction: reduced [NADPH--hemoprotein reductase] + O2 + gypsogenin = oxidized [NADPH--hemoprotein reductase] + gypsogenate + H2O
Not balanced or not checked.
Compounds:
- reduced [NADPH--hemoprotein reductase] (MNXM1090405; rheaG:11964)
- O2 (MNXM735438; chebi:15379), O2, charge 0, SMILES O=O
- gypsogenin (MNXM738190; chebi:140467), C30H45O4, charge -1, SMILES CC1(C)CC[C@]2(C(=O)[O-])CC[C@]3(C)C(=CC[C@@H]4[C@@]5(C)CC[C@H](O)[C@@](C)(C=O)[C@@H]5CC[C@]43C)[C@@H]2C1
- oxidized [NADPH--hemoprotein reductase] (MNXM1090406; rheaG:11965)
- gypsogenate (MNXM726326; chebi:140468), C30H44O5, charge -2, SMILES CC1(C)CC[C@]2(C(=O)[O-])CC[C@]3(C)C(=CC[C@@H]4[C@@]5(C)CC[C@H](O)[C@@](C)(C(=O)[O-])[C@@H]5CC[C@]43C)[C@@H]2C1
- H2O (WATER; mnx:WATER), H2O, charge 0, SMILES [H]O[H]

The same reaction in each source database:
- Rhea 56496: gypsogenin + reduced [NADPH--hemoprotein reductase] + O2 = gypsogenate + oxidized [NADPH--hemoprotein reductase] + H2O + 2 H(+)
